MNXR149881: n-alkanal:NAD+ 2-oxidoreductase

Reaction: NADH (MNXM10) + Alk-2-enal (MNXM729147) = n-Alkanal (MNXM726977) + NAD(+) (MNXM8)
Not balanced or not checked.
EC numbers: 1.3.1.74 (2-alkenal reductase [NAD(P)(+)])

The same reaction in each source database:
- ModelSEED rxn07246 (n-alkanal:NAD+ 2-oxidoreductase; R07349): NAD + n-Alkanal = NADH + H+ + Alk-2-enal
